GnGnX-GP (cpd27630) in ModelSEED biochemistry

formula C59H97N6O41R2, charge 1, mass 1562.0; SMILES *[NH2+][C@@H](CC(=O)N[C@@H]1O[C@H](CO)[C@@H](O[C@@H]2O[C@H](CO)[C@@H](O[C@@H]3O[C@H](CO[C@H]4O[C@H](CO)[C@@H](O)[C@H](O)[C@@H]4O[C@H]4O[C@H](CO)[C@@H](O)[C@H](O)[C@H]4NC(C)=O)[C@@H](O)[C@H](O[C@H]4O[C@H](CO)[C@@H](O)[C@H](O)[C@@H]4O[C@@H]4O[C@H](CO)[C@@H](O)[C@H](O)[C@H]4NC(C)=O)[C@@H]3O[C@@H]3OC[C@@H](O)[C@H](O)[C@H]3O)[C@H](O)[C@H]2NC(C)=O)[C@H](O)[C@H]1NC(C)=O)C(*)=O

Synonyms: GnGnX-glycopeptide; N4-N-ACETYL-BETA-D-GLUCOSAMINYL-X; N4-{N-acetyl-beta-D-glucosaminyl-(1,2)-alpha-D-mannosyl-(1,3)-[N-acetyl-beta-D-glucosaminyl-(1,2)-alpha-D-mannosyl-(1,6)]-[beta-D-xylosyl-(1,2)]-beta-D-mannosyl-(1,4)-N-acetyl-beta-D-glucosaminyl-(1,4)-N-acetyl-beta-D-glucosaminyl}asparagine; a beta-D-GlcNAc-(1->2)-alpha-D-Man-(1->3)-[beta-D-GlcNAc-(1->2)-alpha-D-Man-(1->6)]-[beta-D-Xyl-(1->2)]-beta-D-Man-(1->4)-beta-D-GlcNAc-(1->4)-beta-D-GlcNAc}-N-Asn-[protein]; an N4-{N-acetyl-beta-D-glucosaminyl-(1,2)-alpha-D-mannosyl-(1,3)-[N-acetyl-beta-D-glucosaminyl-(1,2)-alpha-D-mannosyl-(1,6)]-[beta-D-xylosyl-(1,2)]-beta-D-mannosyl-(1,4)-N-acetyl-beta-D-glucosaminyl-(1,4)-N-acetyl-beta-D-glucosaminyl}-L-asparagine-[protein]

MetaCyc N4-N-ACETYL-BETA-D-GLUCOSAMINYL-X

Formed in:
- UDP-xylose + GnGn-GP <=> UDP + 2 H+ + GnGnX-GP (rxn17627, EC 2.4.2.38)
- UDP-xylose + 2-2-N-linked-Glycan <=> UDP + H+ + GnGnX-GP (rxn41278, EC 2.4.2.38)
- UDP-N-acetylglucosamine + Man3-GlcNAc3-Xyl-Proteins <=> UDP + H+ + GnGnX-GP (rxn46772)
Consumed in:
- GDP-beta-L-fucose + GnGnX-GP <=> GDP + H+ + N4-N-ACETYL-BETA-D-GLUCOSAMINYL-XF (rxn42353, EC 2.4.1.214)